A human disease entry

Genes:
- HEXA (hexosaminidase subunit alpha)

Pathways:
- Glycosphingolipid biosynthesis - ganglio series (hsa00604)
- Glycosaminoglycan degradation (hsa00531)
- Other glycan degradation (hsa00511)
- Lysosome (hsa04142)

Networks:
- Sphingolipid degradation (nt06014)
- Lysosome (nt06551)

Name of this disease: Tay-Sachs disease
KEGG disease H02016
Also called: GM2 gangliosidoses type I
Category: Inherited metabolic disorder, Lysosomal disease

Tay-Sachs disease is an autosomal recessive lysosomal storage disorder caused by mutations in HEXA that encodes beta hexosaminidase subunit alpha. In the absence of hexosaminidase A, GM2 ganglioside cannot be hydrolyzed and therefore accumulates primarily in neuronal tissues. This results in progressive neurologic degeneration. Patients with infantile Tay-Sachs disease die before the age of five, whereas patients with the juvenile and adult forms have a delayed onset.

Parent group:
- GM2 gangliosidoses
- Gangliosidosis
- Sphingolipidosis
- Lysosomal storage disease

Classification:
- Human diseases in ICD-11 classification > 05 Endocrine, nutritional or metabolic diseases > Metabolic disorders > Inborn errors of metabolism > 5C56  Lysosomal diseases
- Pathway-based classification of diseases > Lipid/glycolipid metabolism > nt06014  Sphingolipid degradation
- Pathway-based classification of diseases > Cellular processes > nt06551  Lysosome

Cross-references:
- ICD-11: 5C56.00
- MeSH: D013661
- OMIM: 272800

References:
- Triggs-Raine BL et al. Screening for carriers of Tay-Sachs disease among Ashkenazi Jews. A comparison of DNA-based and enzyme-based tests. N Engl J Med 323:6-12 (1990) PMID:2355960
- Akerman BR et al. Novel mutations and DNA-based screening in non-Jewish carriers of Tay-Sachs disease. Am J Hum Genet 60:1099-106 (1997) PMID:9150157
- Tanaka A et al. GM2-gangliosidosis B1 variant: analysis of beta-hexosaminidase alpha gene abnormalities in seven patients. Am J Hum Genet 46:329-39 (1990) PMID:2137287
